TRNA modification in Ralstonia nicotianae (strain ATCC BAA-1114 / GMI1000) (Ralstonia solanacearum)

Class: tRNA modification

Member: tRNA-cytidine(32) 2-sulfurtransferase, gene ttcA (RSc0175), UniProt Q8Y306, EC 2.8.1.-
  cytidine(32) in tRNA + S-sulfanyl-L-cysteinyl-[cysteine desulfurase] + AH2 + ATP => 2-thiocytidine(32) in tRNA + L-cysteinyl-[cysteine desulfurase] + A + AMP + diphosphate + H(+) [RHEA:57048]
  Cofactors: Mg(2+), [4Fe-4S] cluster
  Location: Cytoplasm
  Evidence for the pathway: by sequence model
